Organism: Homo sapiens
Source: miRTarBase
Content: experimentally tested microRNA to target interactions; genes are those of the organism named

Weak evidence from HITS-CLIP, PMID 19536157 (1):
- MRM2 (mitochondrial rRNA methyltransferase 2)

Weak evidence from HITS-CLIP, PMID 21572407 (1):
MED28

Weak evidence from HITS-CLIP, PMID 23313552 (16):
- APAF1 (apoptotic peptidase activating factor 1)
- C3 (complement C3)
- ERN1 (endoplasmic reticulum to nucleus signaling 1)
- FGD4 (FYVE, RhoGEF and PH domain containing 4)
- HOOK3 (hook microtubule tethering protein 3)
- NEK9 (NIMA related kinase 9)
- NHLRC2 (NHL repeat containing 2)
- OSMR (oncostatin M receptor)
- PCSK6 (proprotein convertase subtilisin/kexin type 6)
- PDS5A (PDS5 cohesin associated factor A)
- POLR1E (RNA polymerase I subunit E)
- SLC10A6 (solute carrier family 10 member 6)
- SPAST (spastin)
- TES (testin LIM domain protein)
- TRIOBP (TRIO and F-actin binding protein)
- WSB1 (WD repeat and SOCS box containing 1)

Weak evidence from HITS-CLIP, PMID 23706177 (6):
ARL8B CEP104 SCAI PRXL2C EXOSC2 QPCTL

Weak evidence from HITS-CLIP, PMID 23824327 (8):
- CDK6 (cyclin dependent kinase 6)
- NCOA3 (nuclear receptor coactivator 3)
- PDPN (podoplanin)
- PLXDC2 (plexin domain containing 2)
- TADA2A (transcriptional adaptor 2A)
- WNK1 (WNK lysine deficient protein kinase 1)
- XIAP (X-linked inhibitor of apoptosis)
- ZNF440 (zinc finger protein 440)

Weak evidence from HITS-CLIP, PMID 27418678 (1):
- ZDHHC14 (zDHHC palmitoyltransferase 14)

Weak evidence from PAR-CLIP, PMID 20371350 (15):
- EMILIN2 (elastin microfibril interfacer 2)
- TIGAR (TP53 induced glycolysis regulatory phosphatase)
- GOLPH3L (golgi phosphoprotein 3 like)
- LLPH (LLP homolog, long-term synaptic facilitation factor)
- CYP7B1 (cytochrome P450 family 7 subfamily B member 1)
- CHCHD4 (coiled-coil-helix-coiled-coil-helix domain containing 4)
- SRFBP1 (serum response factor binding protein 1)
- ADM (adrenomedullin)
- NPY2R (neuropeptide Y receptor Y2)
- EPM2AIP1 (EPM2A interacting protein 1)
- C5orf24 (chromosome 5 open reading frame 24)
- ORC4 (origin recognition complex subunit 4)
- ATXN1 (ataxin 1)
- TMEM98 (transmembrane protein 98)
- NDUFA7 (NADH:ubiquinone oxidoreductase subunit A7)

Weak evidence from PAR-CLIP, PMID 21572407 (11):
- ACOX1 (acyl-CoA oxidase 1)
- BAZ2B (bromodomain adjacent to zinc finger domain 2B)
- CLN8 (CLN8 transmembrane ER and ERGIC protein)
- HASPIN (histone H3 associated protein kinase)
- HCFC2 (host cell factor C2)
- MCF2L2 (MCF.2 cell line derived transforming sequence-like 2)
- PMPCA (peptidase, mitochondrial processing subunit alpha)
- SOBP (sine oculis binding protein homolog)
- TENT4B (terminal nucleotidyltransferase 4B)
- ZNF652 (zinc finger protein 652)
- ZXDA (zinc finger X-linked duplicated A)

Weak evidence from PAR-CLIP, PMID 22012620 (10):
AFF4, SULT1B1, ZBTB5, CRIM1, ADCY7, MYPN, PLCXD3, SEMA3D, RAB32, FAM241A

Weak evidence from PAR-CLIP, PMID 22100165 (7):
ACAP2, MXI1, ZNF770, BMPR1A, GSPT1, CDH6, HAPSTR1

Weak evidence from PAR-CLIP, PMID 22291592 (1):
- IPO7 (importin 7)

Weak evidence from PAR-CLIP, PMID 23446348 (15):
PLPBP, TMEM192, KMO, SPPL2A, ZNF154, DYNLL2, KHSRP, HNRNPF, GTF2A1, FN3KRP, SYTL3, POLR1D, PAK2, EREG, ZNF141

Weak evidence from PAR-CLIP, PMID 23592263 (104):
ABCF1, AGO3, ALG9, ALOX15, ANKEF1, APOLD1, ARHGAP1, ASH1L, ATP5F1A, ATP5MJ, ATP6V0A2, AVL9, BPTF, BTD, C10orf71, CCDC117, CCDC125, CCDC77, CDCP1, CDKN1B, CIAO2A, CLCN5, CTSV, CYP51A1, CYP8B1,
DHODH, DHX36, DNAL1, FADS1, FAM162A, GABRR2, GDE1, GON7, GTF2F1, GTPBP10, HAVCR1, HMGB2, HRNR, HSP90B1, IFNAR1, KLLN, LAX1, LIPC, MLH1, MORN4, MPLKIP, MTMR6, NCKAP1, NF2, NKAPD1,
NPY4R, NUFIP2, NUP155, PANK2, PARD6B, PARP11, PCDHB11, PDE4D, PFAS, PLLP, PRDX5, PSD4, PTBP2, PTGES3L, PTPRF, RAP2B, RBPJ, RNF20, RRM2, SERBP1, SLC25A34, SLC35F6, SLFN12L, SNAP23, SNX22,
SRGAP1, STK17B, SUMF2, SVOP, TANGO2, TBX20, TIFA, TIPIN, TMED10, TMEM239, TOR1AIP2, TWF1, VPS33A, VPS35, VPS52, ZFP69B, ZNF101, ZNF264, ZNF394, ZNF451, ZNF490, ZNF573, ZNF585B, ZNF589, ZNF611,
ZNF639, ZNF669, ZNF788P, ZNF844

Weak evidence from PAR-CLIP, PMID 24398324 (3):
SNTN DENND4C ZMAT3

Weak evidence from PAR-CLIP, PMID 26701625 (11):
- ATP6V0E1 (ATPase H+ transporting V0 subunit e1)
- DNAJB14 (DnaJ heat shock protein family (Hsp40) member B14)
- HP1BP3 (heterochromatin protein 1 binding protein 3)
- ITGB8 (integrin subunit beta 8)
- KIAA0513 (KIAA0513)
- NPAP1 (nuclear pore associated protein 1)
- PCCB (propionyl-CoA carboxylase subunit beta)
- PDCL3 (phosducin like 3)
- PIGW (phosphatidylinositol glycan anchor biosynthesis class W)
- SNAPC3 (small nuclear RNA activating complex polypeptide 3)
- UQCC3 (ubiquinol-cytochrome c reductase complex assembly factor 3)

Weak evidence from PAR-CLIP, PMID 27292025 (17):
MSMO1, RASA4, DNTTIP2, FLCN, TMEM169, LPXN, CPM, GLP2R, RTL8C, ATM, PRRC2C, ZCCHC4, VCAM1, SMS, TRIM72, SETD9, RPH3AL

microRNA: hsa-miR-302f
